Pathway figure: Synthesis of compounds 10a-b
Paper: Design, synthesis, anti-proliferative evaluation, docking, and MD simulations studies of new thiazolidine-2,4-diones targeting VEGFR-2 and apoptosis pathway. Mohammed S. Taghour, et al. PLoS One. 2022;17(9):e0272362. PMC9506633, S1
